Mgll: innate immunity interactions
Curated in InnateDB. Organism: Mus musculus.

Sox2 physically associates with Mgll gene (physical association; Mgll DNA). chromatin immunoprecipitation assay, squamous epithelial cell, squamous cell carcinoma cell, PMID 24909994